FMN biosynthesis in Escherichia coli O157:H7

Class: Cofactor biosynthesis

Sub-pathway: FMN from riboflavin (ATP route)
Step 1 of 1: Bifunctional riboflavin kinase/FMN adenylyltransferase, gene ribF (Z0029), UniProt P0AG42, EC 2.7.1.26, 2.7.7.2
  riboflavin + ATP = FMN + ADP + H(+) [RHEA:14357]
  FMN + ATP + H(+) = FAD + diphosphate [RHEA:17237]
  Function: Catalyzes the phosphorylation of riboflavin to FMN followed by the adenylation of FMN to FAD.
  Evidence for the pathway: by similarity
